homocarnosine biosynthesis
Source: HumanCyc, through Pathway Commons. Organism: Homo sapiens.
Genes (1): CARNS1
Small molecules (3): L-histidine zwitterion; L-homocarnosine zwitterion; gamma-aminobutyric acid zwitterion
The pairs below are inferred automatically from reactions and complexes. Any citations are for those, not for the pair itself.

Binary relations derived from the pathway's reactions:
Each of L-histidine zwitterion, gamma-aminobutyric acid zwitterion is consumed under control of CARNS1 [PMID 20097752].
Each of L-histidine zwitterion, gamma-aminobutyric acid zwitterion is used to produce L-homocarnosine zwitterion.
CARNS1 controls production of L-homocarnosine zwitterion [PMID 20097752].
L-histidine zwitterion reacts with gamma-aminobutyric acid zwitterion.